A compound

Properties:
* Formula: C55H91O8P
* Exact mass: 910.6452
* Mol weight: 911.28

Reactions:
* this compound + FAD <=> trans,octacis-Decaprenylphospho-beta-D-erythro-pentofuranosid-2-ulose + FADH2 (R10112, EC 1.1.98.3)
* trans,octacis-Decaprenylphospho-beta-D-ribofuranose 5-phosphate + H2O <=> this compound + Orthophosphate (R13371, EC 3.1.3.111)

Classification:
* Lipids > PR  Prenol lipids > PR03 Polyprenols > PR0302 Bactoprenol monophosphates

Name of this compound: trans,octacis-Decaprenylphospho-beta-D-ribofuranose
KEGG compound C20368

Cross-references:
* PubChem: 163312106
